Organism: Mus musculus

Ligands in cell-cell communication lists:
Sema6a (Semaphorin-6A): listed by Baccin 2020, Cain 2020, CellChatDB v2, CellTalkDB, ConnectomeDB2025, LIANA mouse consensus, OmniPath ligrecextra, Skelly 2018; SEMA6 signalling; cell-cell contact; membrane ligand; curators' verdict: not expressed; PMID 27533782, 21270798, 20606624, 15814794, 26633812
Sema3a (Semaphorin-3A): listed by Baccin 2020, Cain 2020, CellTalkDB, ConnectomeDB2025, NicheNet v1, OmniPath ligrecextra, Skelly 2018; stimulation; secreted ligand; curators' verdict: not expressed; PMID 24332039, 15721238, 19020035, 25335892, 26633812, 33503438, 15814794
Farp2 (FERM, ARHGEF and pleckstrin domain-containing protein 2): listed by Cain 2020, LIANA mouse consensus, OmniPath ligrecextra, Skelly 2018; PMID 32196115
Sema6b (Semaphorin-6B): listed by CellChatDB v2, CellTalkDB, ConnectomeDB2025, LIANA mouse consensus; SEMA6 signalling; cell-cell contact; PMID 27533782, 15814794, 26633812
Sema6d (Semaphorin-6D): listed by CellTalkDB, ConnectomeDB2025, NicheNet v1; inferred from the human pair; predicted; PMID 29777213, 14977921
Sema3c (Semaphorin-3C): listed by CellTalkDB, ConnectomeDB2025; inferred from the human pair; PMID 29661844
Sema3g (Semaphorin-3G): listed by CellTalkDB, ConnectomeDB2025; inferred from the human pair; PMID 30685224, 32365351
App (Amyloid-beta precursor protein): listed by OmniPath ligrecextra; PMID 35922511
Clu (Clusterin): listed by ConnectomeDB2025; PMID 27378688
Q60709: listed by OmniPath ligrecextra; PMID 35922511
Sema3b (Semaphorin-3B): listed by ConnectomeDB2025; inferred from the human pair; PMID 25335892

Receptor: Plxna4
Protein name: Plexin-A4